Data on one enzyme class from the literature (BRENDA) (part 2 of 4)
Reaction: 10-formyltetrahydrofolate + N1-(5-phospho-D-ribosyl)glycinamide = tetrahydrofolate + N2-formyl-N1-(5-phospho-D-ribosyl)glycinamide
IC50 in Homo sapiens: 0.0000068 mM for N-[4-[4-(2-amino-4-oxo-4,7-dihydro-3H-pyrrolo[2,3-d]pyrimidin-6-yl)butyl]benzoyl]-L-glutamic acid (in situ) [Deng 2008]; 0.0000072 mM for N-[4-[5-(2-amino-4-oxo-4,7-dihydro-3H-pyrrolo[2,3-d]pyrimidin-6-yl)pentyl]benzoyl]-L-glutamic acid (in situ) [Deng 2008]; 0.0000086 mM for N-[4-[6-(2-amino-4-oxo-4,7-dihydro-3H-pyrrolo[2,3-d]pyrimidin-6-yl)hexyl]benzoyl]-L-glutamic acid (in situ) [Deng 2008]; 0.000014 mM for N-[4-[2-[(6R)-2-amino-3,4,5,6,7,8-hexahydro-4-oxopyrido[2,3-d]pyrimidin-6-yl]ethyl]benzoyl]-L-glutamic acid (in situ) [Deng 2008]; 0.000018 mM for N-([4-[2-(2-amino-4-oxo-4,7-dihydro-3H-pyrrolo[2,3-d]pyrimidin-6-yl)ethyl]phenyl]carbonyl)glutamic acid (in situ) [Deng 2008]; 0.00003 mM for pemetrexed (in situ) [Deng 2008]; 0.001 mM for N-([4-[(2-amino-4-oxo-4,7-dihydro-3H-pyrrolo[2,3-d]pyrimidin-6-yl)methyl]phenyl]carbonyl)glutamic acid (in situ) [Deng 2008]; 0.000016 mM for 10-CF3CO-DDACTHF (in vitro cytotoxic activity, CCRF-CEM cell, in the absence of thymidine, in the absence of hypoxanthine) [DeMartino 2008]; 0.000017 mM for 10-CF3CO-DDACTHF (in vitro cytotoxic activity, CCRF-CEM cell, in the presence of thymidine, in the absence of hypoxanthine) [DeMartino 2008]; 0.00005 mM for N-([4-[(1S)-4-(2,4-diamino-6-oxo-1,6-dihydropyrimidin-5-yl)-1-(methylsulfanyl)butyl]phenyl]carbonyl)glutamic acid (in vitro cytotoxic activity, CCRF-CEM cell, in the absence of thymidine, in the absence of hypoxanthine) [DeMartino 2008]; 0.00006 mM for 10-CF3CO-DDACTHF (in vitro cytotoxic activity in mutant cell line, CCRF-CEM cell, in the absence of thymidine, in the absence of hypoxanthine) [DeMartino 2008]; 0.00006 mM for N-([4-[(1S)-4-(2,4-diamino-6-oxo-1,6-dihydropyrimidin-5-yl)-1-(methylsulfanyl)butyl]phenyl]carbonyl)glutamic acid (in vitro cytotoxic activity in mutant cell line, CCRF-CEM cell, in the absence of thymidine, in the absence of hypoxanthine) [DeMartino 2008]; 0.00006 mM for N-([4-[(1S)-4-(2,4-diamino-6-oxo-1,6-dihydropyrimidin-5-yl)-1-(methylsulfanyl)butyl]phenyl]carbonyl)glutamic acid (in vitro cytotoxic activity in mutant cell line, CCRF-CEM/MTX cell, in the absence of thymidine, in the absence of hypoxanthine) [DeMartino 2008]; 0.00007 mM for (S)-2-(((4R)-4-(2,4-diamino-6-oxo-1,6-dihydropyrimidin-5-yl)-1-(methylthio)butyl)benzamido)pentanedioic acid (in vitro cytotoxic activity in mutant cell line, CCRF-CEM/MTX cell, in the absence of thymidine, in the absence of hypoxanthine) [DeMartino 2008]; 0.00007 mM for N-([4-[(1S)-4-(2,4-diamino-6-oxo-1,6-dihydropyrimidin-5-yl)-1-(methylsulfanyl)butyl]phenyl]carbonyl)glutamic acid (in vitro cytotoxic activity, CCRF-CEM cell, in the presence of thymidine, in the absence of hypoxanthine) [DeMartino 2008]
IC50 in Homo sapiens: 0.00008 mM for (S)-2-(((4R)-4-(2,4-diamino-6-oxo-1,6-dihydropyrimidin-5-yl)-1-(methylthio)butyl)benzamido)pentanedioic acid (in vitro cytotoxic activity, CCRF-CEM cell, in the absence of thymidine, in the absence of hypoxanthine) [DeMartino 2008]; 0.00008 mM for (S)-2-(((4R)-4-(2,4-diamino-6-oxo-1,6-dihydropyrimidin-5-yl)-1-(methylthio)butyl)benzamido)pentanedioic acid (in vitro cytotoxic activity, CCRF-CEM cell, in the presence of thymidine, in the absence of hypoxanthine) [DeMartino 2008]; 0.00009 mM for (S)-2-(((4R)-4-(2,4-diamino-6-oxo-1,6-dihydropyrimidin-5-yl)-1-(methylthio)butyl)benzamido)pentanedioic acid (in vitro cytotoxic activity in mutant cell line, CCRF-CEM cell, in the absence of thymidine, in the absence of hypoxanthine) [DeMartino 2008]; 0.0002 mM for N-[4-[2-[(6R)-2-amino-3,4,5,6,7,8-hexahydro-4-oxopyrido[2,3-d]pyrimidin-6-yl]ethyl]benzoyl]-L-glutamic acid (in vitro cytotoxic activity in mutant cell line, CCRF-CEM cell, in the absence of thymidine, in the absence of hypoxanthine) [DeMartino 2008]; 0.0002 mM for N-[4-[2-[(6R)-2-amino-3,4,5,6,7,8-hexahydro-4-oxopyrido[2,3-d]pyrimidin-6-yl]ethyl]benzoyl]-L-glutamic acid (in vitro cytotoxic activity, CCRF-CEM cell, in the absence of thymidine, in the absence of hypoxanthine) [DeMartino 2008]; 0.0002 mM for N-[4-[2-[(6R)-2-amino-3,4,5,6,7,8-hexahydro-4-oxopyrido[2,3-d]pyrimidin-6-yl]ethyl]benzoyl]-L-glutamic acid (in vitro cytotoxic activity, CCRF-CEM cell, in the presence of thymidine, in the absence of hypoxanthine) [DeMartino 2008]; 0.0005 mM for N-([4-[(1R)-4-(2,4-diamino-6-oxo-1,6-dihydropyrimidin-5-yl)-1-methoxybutyl]phenyl]carbonyl)glutamic acid (in vitro cytotoxic activity, CCRF-CEM cell, in the absence of thymidine, in the absence of hypoxanthine) [DeMartino 2008]; 0.0005 mM for (S)-2-(4((S)-4-(2,4-diamino-6-oxo-1,6-dihydropyrimidin-5-yl)-1-hydroxybutyl)benzamido)pentanedioic acid (in vitro cytotoxic activity, CCRF-CEM cell, in the absence of thymidine, in the absence of hypoxanthine) [DeMartino 2008]; 0.0006 mM for N-([4-[(1R)-4-(2,4-diamino-6-oxo-1,6-dihydropyrimidin-5-yl)-1-methoxybutyl]phenyl]carbonyl)glutamic acid (in vitro cytotoxic activity in mutant cell line, CCRF-CEM cell, in the absence of thymidine, in the absence of hypoxanthine) [DeMartino 2008]; 0.0006 mM for (S)-2-(4((S)-4-(2,4-diamino-6-oxo-1,6-dihydropyrimidin-5-yl)-1-hydroxybutyl)benzamido)pentanedioic acid (in vitro cytotoxic activity in mutant cell line, CCRF-CEM cell, in the absence of thymidine, in the absence of hypoxanthine) [DeMartino 2008]
IC50 in Homo sapiens: 0.0006 mM for N-([4-[(1R)-4-(2,4-diamino-6-oxo-1,6-dihydropyrimidin-5-yl)-1-methoxybutyl]phenyl]carbonyl)glutamic acid (in vitro cytotoxic activity in mutant cell line, CCRF-CEM/MTX cell, in the absence of thymidine, in the absence of hypoxanthine) [DeMartino 2008]; 0.0006 mM for (S)-2-(4((S)-4-(2,4-diamino-6-oxo-1,6-dihydropyrimidin-5-yl)-1-hydroxybutyl)benzamido)pentanedioic acid (in vitro cytotoxic activity in mutant cell line, CCRF-CEM/MTX cell, in the absence of thymidine, in the absence of hypoxanthine) [DeMartino 2008]; 0.0006 mM for (S)-2-(4((S)-4-(2,4-diamino-6-oxo-1,6-dihydropyrimidin-5-yl)-1-hydroxybutyl)benzamido)pentanedioic acid (in vitro cytotoxic activity, CCRF-CEM cell, in the presence of thymidine, in the absence of hypoxanthine) [DeMartino 2008]; 0.0007 mM for (S)-2-(4((S)-4-(2,4-diamino-6-oxo-1,6-dihydropyrimidin-5-yl)-1-methoxybutyl)benzamido)pentanedioic acid (in vitro cytotoxic activity, CCRF-CEM cell, in the absence of thymidine, in the absence of hypoxanthine) [DeMartino 2008]; 0.0007 mM for N-([4-[(1R)-4-(2,4-diamino-6-oxo-1,6-dihydropyrimidin-5-yl)-1-methoxybutyl]phenyl]carbonyl)glutamic acid (in vitro cytotoxic activity, CCRF-CEM cell, in the presence of thymidine, in the absence of hypoxanthine) [DeMartino 2008]; 0.0008 mM for (S)-2-(4((S)-4-(2,4-diamino-6-oxo-1,6-dihydropyrimidin-5-yl)-1-methoxybutyl)benzamido)pentanedioic acid (in vitro cytotoxic activity in mutant cell line, CCRF-CEM cell, in the absence of thymidine, in the absence of hypoxanthine) [DeMartino 2008]; 0.0009 mM for (S)-2-(4((S)-4-(2,4-diamino-6-oxo-1,6-dihydropyrimidin-5-yl)-1-methoxybutyl)benzamido)pentanedioic acid (in vitro cytotoxic activity in mutant cell line, CCRF-CEM/MTX cell, in the absence of thymidine, in the absence of hypoxanthine) [DeMartino 2008]; 0.0009 mM for (S)-2-(4((S)-4-(2,4-diamino-6-oxo-1,6-dihydropyrimidin-5-yl)-1-methoxybutyl)benzamido)pentanedioic acid (in vitro cytotoxic activity, CCRF-CEM cell, in the presence of thymidine, in the absence of hypoxanthine) [DeMartino 2008]; 0.0024 mM for N-([4-[(1R)-4-(2,4-diamino-6-oxo-1,6-dihydropyrimidin-5-yl)-1-hydroxybutyl]phenyl]carbonyl)glutamic acid (in vitro cytotoxic activity, CCRF-CEM cell, in the absence of thymidine, in the absence of hypoxanthine) [DeMartino 2008]; 0.0027 mM for DDACTHF (in vitro cytotoxic activity in mutant cell line, CCRF-CEM cell, in the absence of thymidine, in the absence of hypoxanthine) [DeMartino 2008]; 0.0027 mM for DDACTHF (in vitro cytotoxic activity, CCRF-CEM cell, in the absence of thymidine, in the absence of hypoxanthine) [DeMartino 2008]
IC50 in Homo sapiens: 0.0036 mM for DDACTHF (in vitro cytotoxic activity, CCRF-CEM cell, in the presence of thymidine, in the absence of hypoxanthine) [DeMartino 2008]; 0.0044 mM for N-([4-[(1R)-4-(2,4-diamino-6-oxo-1,6-dihydropyrimidin-5-yl)-1-hydroxybutyl]phenyl]carbonyl)glutamic acid (in vitro cytotoxic activity in mutant cell line, CCRF-CEM/MTX cell, in the absence of thymidine, in the absence of hypoxanthine) [DeMartino 2008]; 0.005 mM for N-([4-[(1S)-4-(2,4-diamino-6-oxo-1,6-dihydropyrimidin-5-yl)-1-(methylsulfanyl)butyl]phenyl]carbonyl)glutamic acid (in vitro cytotoxic activity in mutant cell line, CCRF-CEM/FPGS- cell, in the absence of thymidine, in the absence of hypoxanthine) [DeMartino 2008]; 0.0055 mM for N-([4-[(1R)-4-(2,4-diamino-6-oxo-1,6-dihydropyrimidin-5-yl)-1-hydroxybutyl]phenyl]carbonyl)glutamic acid (in vitro cytotoxic activity in mutant cell line, CCRF-CEM cell, in the absence of thymidine, in the absence of hypoxanthine) [DeMartino 2008]; 0.0055 mM for (S)-2-(((4R)-4-(2,4-diamino-6-oxo-1,6-dihydropyrimidin-5-yl)-1-(methylthio)butyl)benzamido)pentanedioic acid (in vitro cytotoxic activity in mutant cell line, CCRF-CEM/FPGS- cell, in the absence of thymidine, in the absence of hypoxanthine) [DeMartino 2008]; 0.0057 mM for N-([4-[(1R)-4-(2,4-diamino-6-oxo-1,6-dihydropyrimidin-5-yl)-1-hydroxybutyl]phenyl]carbonyl)glutamic acid (in vitro cytotoxic activity, CCRF-CEM cell, in the presence of thymidine, in the absence of hypoxanthine) [DeMartino 2008]; 0.006 mM for N-([4-[(1R)-4-(2,4-diamino-6-oxo-1,6-dihydropyrimidin-5-yl)-1-methoxybutyl]phenyl]carbonyl)glutamic acid (in vitro cytotoxic activity in mutant cell line, CCRF-CEM/FPGS- cell, in the absence of thymidine, in the absence of hypoxanthine) [DeMartino 2008]; 0.01 mM for DDACTHF (in vitro cytotoxic activity in mutant cell line, CCRF-CEM/FPGS- cell, in the absence of thymidine, in the absence of hypoxanthine) [DeMartino 2008]; 0.01 mM for N-[4-[2-[(6R)-2-amino-3,4,5,6,7,8-hexahydro-4-oxopyrido[2,3-d]pyrimidin-6-yl]ethyl]benzoyl]-L-glutamic acid (in vitro cytotoxic activity in mutant cell line, CCRF-CEM/FPGS- cell, in the absence of thymidine, in the absence of hypoxanthine) [DeMartino 2008]; 0.01 mM for 10-CF3CO-DDACTHF (in vitro cytotoxic activity in mutant cell line, CCRF-CEM/FPGS- cell, in the absence of thymidine, in the absence of hypoxanthine) [DeMartino 2008]; 0.01 mM for N-([4-[(1R)-4-(2,4-diamino-6-oxo-1,6-dihydropyrimidin-5-yl)-1-hydroxybutyl]phenyl]carbonyl)glutamic acid (in vitro cytotoxic activity in mutant cell line, CCRF-CEM/FPGS- cell, in the absence of thymidine, in the absence of hypoxanthine) [DeMartino 2008]
IC50 in Homo sapiens: 0.01 mM for (S)-2-(4((S)-4-(2,4-diamino-6-oxo-1,6-dihydropyrimidin-5-yl)-1-hydroxybutyl)benzamido)pentanedioic acid (in vitro cytotoxic activity in mutant cell line, CCRF-CEM/FPGS- cell, in the absence of thymidine, in the absence of hypoxanthine) [DeMartino 2008]; 0.01 mM for (S)-2-(4((S)-4-(2,4-diamino-6-oxo-1,6-dihydropyrimidin-5-yl)-1-methoxybutyl)benzamido)pentanedioic acid (in vitro cytotoxic activity in mutant cell line, CCRF-CEM/FPGS- cell, in the absence of thymidine, in the absence of hypoxanthine) [DeMartino 2008]; 0.01 mM for DDACTHF (in vitro cytotoxic activity, CCRF-CEM cell, in the absence of thymidine, in the presence of hypoxanthine) [DeMartino 2008]; 0.01 mM for N-[4-[2-[(6R)-2-amino-3,4,5,6,7,8-hexahydro-4-oxopyrido[2,3-d]pyrimidin-6-yl]ethyl]benzoyl]-L-glutamic acid (in vitro cytotoxic activity, CCRF-CEM cell, in the absence of thymidine, in the presence of hypoxanthine) [DeMartino 2008]; 0.01 mM for 10-CF3CO-DDACTHF (in vitro cytotoxic activity, CCRF-CEM cell, in the absence of thymidine, in the presence of hypoxanthine) [DeMartino 2008]; 0.01 mM for N-([4-[(1S)-4-(2,4-diamino-6-oxo-1,6-dihydropyrimidin-5-yl)-1-(methylsulfanyl)butyl]phenyl]carbonyl)glutamic acid (in vitro cytotoxic activity, CCRF-CEM cell, in the absence of thymidine, in the presence of hypoxanthine) [DeMartino 2008]; 0.01 mM for N-([4-[(1R)-4-(2,4-diamino-6-oxo-1,6-dihydropyrimidin-5-yl)-1-methoxybutyl]phenyl]carbonyl)glutamic acid (in vitro cytotoxic activity, CCRF-CEM cell, in the absence of thymidine, in the presence of hypoxanthine) [DeMartino 2008]; 0.01 mM for N-([4-[(1R)-4-(2,4-diamino-6-oxo-1,6-dihydropyrimidin-5-yl)-1-hydroxybutyl]phenyl]carbonyl)glutamic acid (in vitro cytotoxic activity, CCRF-CEM cell, in the absence of thymidine, in the presence of hypoxanthine) [DeMartino 2008]; 0.01 mM for (S)-2-(((4R)-4-(2,4-diamino-6-oxo-1,6-dihydropyrimidin-5-yl)-1-(methylthio)butyl)benzamido)pentanedioic acid (in vitro cytotoxic activity, CCRF-CEM cell, in the absence of thymidine, in the presence of hypoxanthine) [DeMartino 2008]; 0.01 mM for (S)-2-(4((S)-4-(2,4-diamino-6-oxo-1,6-dihydropyrimidin-5-yl)-1-hydroxybutyl)benzamido)pentanedioic acid (in vitro cytotoxic activity, CCRF-CEM cell, in the absence of thymidine, in the presence of hypoxanthine) [DeMartino 2008]; 0.01 mM for (S)-2-(4((S)-4-(2,4-diamino-6-oxo-1,6-dihydropyrimidin-5-yl)-1-methoxybutyl)benzamido)pentanedioic acid (in vitro cytotoxic activity, CCRF-CEM cell, in the absence of thymidine, in the presence of hypoxanthine) [DeMartino 2008]
IC50 in Homo sapiens: 0.01 mM for (S)-2-(4-(2-(3-(2,4-diamino-6-oxo-1,6-dihydropyrimidin-5-yl)propyl)-1,3-dithian-2-yl)benzamido)pentanedioic acid (in vitro cytotoxic activity, CCRF-CEM cell, in the absence of thymidine, in the presence of hypoxanthine) [DeMartino 2008]; 0.1 mM for (S)-2-(4-(2-(3-(2,4-diamino-6-oxo-1,6-dihydropyrimidin-5-yl)propyl)-1,3-dithian-2-yl)benzamido)pentanedioic acid (in vitro cytotoxic activity in mutant cell line, CCRF-CEM cell, in the absence of thymidine, in the absence of hypoxanthine) [DeMartino 2008]; 0.1 mM for DDACTHF (in vitro cytotoxic activity in mutant cell line, CCRF-CEM/MTX cell, in the absence of thymidine, in the absence of hypoxanthine) [DeMartino 2008]; 0.1 mM for N-[4-[2-[(6R)-2-amino-3,4,5,6,7,8-hexahydro-4-oxopyrido[2,3-d]pyrimidin-6-yl]ethyl]benzoyl]-L-glutamic acid (in vitro cytotoxic activity in mutant cell line, CCRF-CEM/MTX cell, in the absence of thymidine, in the absence of hypoxanthine) [DeMartino 2008]; 0.1 mM for (S)-2-(4-(2-(3-(2,4-diamino-6-oxo-1,6-dihydropyrimidin-5-yl)propyl)-1,3-dithian-2-yl)benzamido)pentanedioic acid (in vitro cytotoxic activity, CCRF-CEM cell, in the absence of thymidine, in the absence of hypoxanthine) [DeMartino 2008]; 0.1 mM for (S)-2-(4-(2-(3-(2,4-diamino-6-oxo-1,6-dihydropyrimidin-5-yl)propyl)-1,3-dithian-2-yl)benzamido)pentanedioic acid (in vitro cytotoxic activity, CCRF-CEM cell, in the presence of thymidine, in the absence of hypoxanthine) [DeMartino 2008]; for N-(4-[[(2,4-diaminopteridin-6-yl)methyl](methyl)amino]benzoyl)glutamic acid (value above 0.05) [McGuire 2009]; for N-[4-[2-(2-amino-4-methylquinazolin-6-yl)ethyl]benzoyl]-4-methylideneglutamic acid (value above 0.05) [McGuire 2009]; for N-([5-[2-(2,4-diaminoquinazolin-6-yl)ethyl]-2,3-dihydrothiophen-2-yl]carbonyl)-4-methylideneglutamic acid (value above 0.05) [McGuire 2009]; for N-[4-[2-(2,4-diamino-7H-pyrrolo[2,3-d]pyrimidin-5-yl)ethyl]benzoyl]-4-methylideneglutamic acid (value above 0.05) [McGuire 2009]; for N-[4-[2-(2,4-diaminoquinazolin-6-yl)ethyl]-2-fluorobenzoyl]-4-methylideneglutamic acid (value above 0.05) [McGuire 2009]; for N-[4-[2-(2,4-diaminopyrido[3,2-d]pyrimidin-6-yl)ethyl]benzoyl]-4-methylideneglutamic acid (value above 0.05) [McGuire 2009]; for N-[4-[2-(2,4-diaminoquinazolin-6-yl)ethyl]benzoyl]-4-methylideneglutamic acid (value above 0.05) [McGuire 2009]; 0.00000017 mM for N-[4-[4-(2-amino-4-oxo-4,7-dihydro-3H-pyrrolo[2,3-d]pyrimidin-6-yl)butyl]thiophene-2-carbonyl]-L-glutamic acid (at pH 7.5 and 37°C) [Deis 2016]
IC50 in Homo sapiens: 0.00000026 mM for N-[5-[3-(2-amino-4-oxo-4,7-dihydro-3H-pyrrolo[2,3-d]pyrimidin-6-yl)propyl]thiophene-2-carbonyl]-L-glutamic acid (at pH 7.5 and 37°C) [Deis 2016]; 0.00000027 mM for N-[4-[4-(2-amino-4-oxo-4,7-dihydro-3H-pyrrolo[2,3-d]pyrimidin-6-yl)butyl]thiophene-2-carbonyl]-L-glutamic acid (at pH 7.5 and 37°C) [Deis 2016]; 0.00000055 mM for N-[5-[4-(2-amino-4-oxo-4,7-dihydro-3H-pyrrolo[2,3-d]pyrimidin-6-yl)butyl]thiophene-2-carbonyl]-L-glutamic acid (at pH 7.5 and 37°C) [Deis 2016]; 0.0000011 mM for N-[8-(2-amino-4-oxo-4,7-dihydro-3H-pyrrolo[2,3-d]pyrimidin-6-yl)octanoyl]-D-glutamic acid (at pH 7.5 and 37°C) [Deis 2016]; 0.0000019 mM for N-[4-[4-(2-amino-4-oxo-4,7-dihydro-3H-pyrrolo[2,3-d]pyrimidin-6-yl)butyl]benzoyl]-L-glutamic acid (at pH 7.5 and 37°C) [Deis 2016]; 0.0000049 mM for N-[4-[4-(2-amino-4-oxo-3,4-dihydrothieno[2,3-d]pyrimidin-6-yl)butyl]benzoyl]-L-glutamic acid (at pH 7.5 and 37°C) [Deis 2016]; 0.0000079 mM for N-[7-(2-amino-4-oxo-4,7-dihydro-3H-pyrrolo[2,3-d]pyrimidin-6-yl)heptanoyl]-D-glutamic acid (at pH 7.5 and 37°C) [Deis 2016]
KM in Homo sapiens: 0.0011 mM for beta-glycinamide ribonucleotide [Caperelli 1997, Antle 1999]; 0.0015 mM for 10-formyl-5,8-dideazafolate (recombinant enzyme, expressed in E.coli) [Caperelli 1997]; 0.0036 mM for carbocyclic beta-glycinamide ribonucleotide [Antle 1999]; 0.99 mM for beta-glycinamide ribonucleotide (chimeric enzyme GPG-N11 (hGART1-56/PurN57-131/hGART132-202)) [Lee 2003]; 0.99 mM for 10-formyl-5,8-dideazafolate (chimeric enzyme GPG-N11 (hGART1-56/PurN57-131/hGART132-202)) [Lee 2003]; 4 mM for beta-glycinamide ribonucleotide (wild-type enzyme) [Lee 2003]; 4 mM for 10-formyl-5,8-dideazafolate (wild-type enzyme) [Lee 2003]; 4 mM for beta-glycinamide ribonucleotide (chimeric enzyme GPX-M1 (hGART1-100/PurN101-212)) [Lee 2003]; 4 mM for 10-formyl-5,8-dideazafolate (chimeric enzyme GPX-M1 (hGART1-100/PurN101-212)) [Lee 2003]; 12 mM for beta-glycinamide ribonucleotide (chimeric enzyme GPX-M55 (hGART1-56/PurN58-212)) [Lee 2003]; 12 mM for 10-formyl-5,8-dideazafolate (chimeric enzyme GPX-M55 (hGART1-56/PurN58-212)) [Lee 2003]; 21 mM for beta-glycinamide ribonucleotide (chimeric enzyme GPX-M24 (hGART1-54/PurN55-212)) [Lee 2003]; 21 mM for 10-formyl-5,8-dideazafolate (chimeric enzyme GPX-M24 (hGART1-54/PurN55-212)) [Lee 2003]; 33 mM for beta-glycinamide ribonucleotide (chimeric enzyme PGX-B12 (PurN1-101/hGART102-202)) [Lee 2003]; 33 mM for 10-formyl-5,8-dideazafolate (chimeric enzyme PGX-B12 (PurN1-101/hGART102-202)) [Lee 2003]; 0.0009 mM for 10-formyl-5,8-dideazafolate (wild type enzyme) [Manieri 2007]; 0.0011 mM for beta-glycinamide ribonucleotide (wild type enzyme) [Manieri 2007]; 0.0015 mM for 10-formyl-5,8-dideazafolate (mutant K170R) [Manieri 2007]; 0.0018 mM for beta-glycinamide ribonucleotide (mutant K170R) [Manieri 2007]; 0.0196 mM for 10-formyl-5,8-dideazafolate (mutant N106Q) [Manieri 2007]; 0.0295 mM for beta-glycinamide ribonucleotide (mutant N106Q) [Manieri 2007]
kcat in Homo sapiens: 0.0019 s-1 for 10-formyl-5,8-dideazafolate (chimeric enzyme GPX-M1 (hGART1-100/PurN101-212)) [Lee 2003]; 0.0034 s-1 for beta-glycinamide ribonucleotide (wild-type enzyme) [Lee 2003]; 0.0059 s-1 for 10-formyl-5,8-dideazafolate (wild-type enzyme) [Lee 2003]; 0.018 s-1 for 10-formyl-5,8-dideazafolate (chimeric enzyme GPX-M24 (hGART1-54/PurN55-212)) [Lee 2003]; 0.0262 s-1 for beta-glycinamide ribonucleotide (chimeric enzyme PGX-B12 (PurN1-101/hGART102-202)) [Lee 2003]; 0.031 s-1 for 10-formyl-5,8-dideazafolate (chimeric enzyme GPX-M55 (hGART1-56/PurN58-212)) [Lee 2003]; 0.043 s-1 for 10-formyl-5,8-dideazafolate (chimeric enzyme GPG-N11 (hGART1-56/PurN57-131/hGART132-202)) [Lee 2003]; 0.0662 s-1 for beta-glycinamide ribonucleotide (chimeric enzyme GPX-M1 (hGART1-100/PurN101-212)) [Lee 2003]; 0.102 s-1 for 10-formyl-5,8-dideazafolate (chimeric enzyme PGX-B12 (PurN1-101/hGART102-202)) [Lee 2003]; 0.262 s-1 for beta-glycinamide ribonucleotide (chimeric enzyme GPX-M24 (hGART1-54/PurN55-212)) [Lee 2003]; 0.293 s-1 for beta-glycinamide ribonucleotide (chimeric enzyme GPG-N11 (hGART1-56/PurN57-131/hGART132-202)) [Lee 2003]; 0.63 s-1 for beta-glycinamide ribonucleotide (chimeric enzyme GPX-M55 (hGART1-56/PurN58-212)) [Lee 2003]; 7.5 s-1 for beta-glycinamide ribonucleotide (wild type enzyme) [Manieri 2007]; 7.7 s-1 for beta-glycinamide ribonucleotide (mutant K170R) [Manieri 2007]; 14 s-1 for beta-glycinamide ribonucleotide (mutant N106Q) [Manieri 2007]
Function in Homo sapiens: the enzyme comprises residues 808-1010 for the hGAR Tfase domain (purN) from the native human trifunctional enzyme (purD-purM-purN) [Connelly 2013]; malfunction (depletion of the enzyme by small interfering RNA inhibits cell proliferation and blocks S-phase and mitotic entry in cultured Hep-G2 and BEL-7404 cells. Enzyme depletion decreases the proliferating cell nuclear antigen concentration) [Cong 2014]; metabolism (glycinamide ribonucleotide transformylase is a folate-dependent enzyme in the de novo purine pathway) [Cong 2014]; physiological function (increased expression of glycinamide ribonucleotide transformylase promotes liver cancer cell proliferation, enzyme expression and functional significance in hepatocellular carcinoma cells from several patients, overview) [Cong 2014]; malfunction (transfecting cells with GART-siRNA suppresses proliferation and enhances temozolomide-induced apoptosis in glioma cells) [Liu 2014a]; physiological function (glycinamide ribonucleotide formyl transferase is frequently overexpressed in glioma and critically regulates the proliferation of glioma cells) [Liu 2014a]
Localisation in Homo sapiens: cytoplasm [Gooljarsingh 2001]
Source tissue in Homo sapiens: HeLa cell (O cell) [Inglese 1990]; colonic cancer cell (xenograft HXGC3, HC1 and VRC5) [Habeck 1994]; PANC-1 cell (xenograft, pancreatic carcinoma) [Habeck 1994]; pancreas [Habeck 1994]; KB cell [Deng 2008, Deng 2009, Liu 2015, Mitchell-Ryan 2013, Wang 2013, Wang 2015, Xing 2017]; CCRF-CEM cell [DeMartino 2008, McGuire 2009]; IGROV-1 cell [Deng 2009]; leukemia cell [Connelly 2013]; A-549 cell [Liu 2015]; Hep-G2 cell [Liu 2015, Cong 2014]; BEL-7404 cell [Cong 2014]; hepatocellular carcinoma cell (enzyme expression and functional significance in hepatocellular carcinoma cells from several patients, overview) [Cong 2014]; Huh-7 cell [Cong 2014]; MHCC97H cell [Cong 2014]; brain (enzyme immunohistochemic analysis in 70 cases of human gliomas and normal brain tissues, overview) [Liu 2014a]; glioblastoma cell [Liu 2014a]; glioma cell (the enzyme is frequently overexpressed in glioma, enzyme immunohistochemic analysis in 70 cases of human gliomas and normal brain tissues, overview) [Liu 2014a]; H-4 cell [Liu 2014a]; U87-MG cell [Liu 2014a]; breast cancer cell [Xing 2017]; colonic cancer cell [Xing 2017]; MCF-7 cell [Xing 2017]; nasopharyngeal carcinoma cell [Xing 2017]; SW-620 cell [Xing 2017]
Variants in Homo sapiens: hybrid enzymes of human GART and PurN from Escherichia coli are expressed in Escherichia coli: PGX-B12 (PurN1-101/hGART102-202),GPX-M1 (hGART1-100/PurN101-212), GPX-M1 (hGART1129/PurN54-212), GPX-M24 (hGART1-54/PurN55-212), GPX-M36 (hGART1-89/PurN90-212), GPX-M55 (hGART1-56/PurN58-212), GPG-N11 (hGART1-56/PurN57-131/hGART132-202) [Lee 2003]; D144E (catalytically inactive mutant) [Manieri 2007]; D144H (catalytically inactive mutant) [Manieri 2007]; H108K (catalytically inactive mutant) [Manieri 2007]; H108R (catalytically inactive mutant) [Manieri 2007]; K170R (catalytically active mutant) [Manieri 2007]; N106D (catalytically inactive mutant) [Manieri 2007]; N106H (catalytically inactive mutant) [Manieri 2007]; N106Q (catalytically active mutant) [Manieri 2007]; enzyme knockdown by siRNA [Cong 2014]; silencing of GART expression by RNA interference [Liu 2014a]
Subunits in Homo sapiens: monomer [Inglese 1990, Warren 1996]; monomer (1 * 25700, SDS-PAGE) [Caperelli 1997]
Molecular weight in Homo sapiens: 112000 Da (HeLa and L1210 cells) [Caperelli 1989]; 21800 Da (recombinant enzyme, predicted from cDNA) [Caperelli 1997]; 21840 Da (recombinant enzyme, MALDI-TOF mass spectral analysis) [Caperelli 1997]; 25700 Da (SDS-PAGE) [Caperelli 1997]; 108000 Da (human GART comprises the C-terminal domain of a 108 kDa, trifunctional enzyme) [Manieri 2007]
pH optimum in Homo sapiens: 8 [Manieri 2007]
pH range in Homo sapiens: 5-11 [Manieri 2007]
Temperature optimum in Homo sapiens: 37 °C (in situ GARFT enzyme inhibition assay) [Deng 2008]; 25 °C (assay at) [McGuire 2009]
Crystal structure in Homo sapiens: vapor diffusion sitting drop method, crystals of enzyme in complex with 10-(trifluoroacetyl)-5,10-dideazaacyclic-5,6,7,8-tetrahydrofolic acid [Zhang 2003]; purified recombinant enzyme in apoform or in complex with inhibitors 10S methylthio-DDACTHF and 10R methylthio-DDACTHF, mixing of 0.002 ml of 15 mg/mL in 20 mM Tris, pH 8.0, 200 mM NaCl, 5 mM DTT, and inhibitors in a 5fold molar excess for complex crystals, with 0.002 ml of reservoir solution containing 0.1 M phosphate/citrate buffer, 1.5-2.0 M ammonium sulfate at pH 4.2, X-ray diffraction structure determination and analysis at 1.52-1.70 A resolution, molecular replacement [Connelly 2013]; sitting drop vapor diffusion method, using 0.1 M Tris-HCl (pH 7.5), 0.333 M NaCl, 18% (w/v) polyethylene glycol (PEG) 4000, and a 2% (w/v) PEG 400 [Deis 2016]
Cloning in Homo sapiens: cloned by functional complementation in Escherichia coli [Chen 1992]; cloned and expressed in Escherichia coli BL21(DE3)pLysS [Caperelli 1997, Habeck 1994]; cloned and expressed in Escherichia coli HMS174(DE3)/pCC12 [Antle 1999]; hybrid enzymes of human GART and PurN from Escherichia coli are expressed in Escherichia coli: PGX-B12 (PurN1-101/hGART102-202), GPX-M1 (hGART1-100/PurN101-212), GPX-M1 (hGART1129/PurN54-212), GPX-M24 (hGART1-54/PurN55-212), GPX-M36 (hGART1-89/PurN90-212), GPX-M55 (hGART1-56/PurN58-212), GPG-N11 (hGART1-56/PurN57-131/hGART132-202) [Lee 2003]; into the pET17b vector and into the pMC8HdeltaT vector for expression in Escherichia coli BL21Star(DE3)pRARE cells [Manieri 2007]; gene purN, recombinant expression of C-terminally His-tagged enzyme in Escherichia coli strain BL21(DE3) [Connelly 2013]; enzyme expression analysis in hepatocellular carcinoma cell lines, overview [Cong 2014]; expressed in Escherichia coli Rosetta (DE3)pLysS cells [Deis 2016]
Purification in Homo sapiens: recombinant enzyme, expressed in E. coli [Caperelli 1997, Antle 1999]; using a NiHisTrap HP column, the affinity tag is removed by cleavage with TEV protease [Manieri 2007]; recombinant C-terminally His-tagged enzyme from Escherichia coli strain BL21(DE3) by nickel affinity chromatography and gel filtration [Connelly 2013]; Ni-NTA resin column chromatography and Superdex 75 gel filtration [Deis 2016]
Application in Homo sapiens: medicine (pharmacological importance, target enzyme for chemotherapy, development of novel antifolate drugs, to be used as anti-cancer drugs) [Chen 1992, Caperelli 1989, Caperelli 1997, Gooljarsingh 2001]; medicine [Sanghani 1997, Antle 1999, Habeck 1994]; medicine (glycinamide ribonucleotide transformylase is a validated target for cancer chemotherapy) [Manieri 2007]; medicine (glycinamide ribonucleotide transformylase has emerged as a productive target for antineoplastic therapeutic intervention) [DeMartino 2008]; diagnostics (increased expression of glycinamide ribonucleotide transformylase is associated with a poor prognosis in hepatocellular carcinoma) [Cong 2014]; diagnostics (GART expression is associated with glioma grade and high GART protein expression might be related to poor outcome) [Liu 2014a]; medicine (high GART expression is observed in glioma and is related to the grade of malignancy. GART overexpression is significantly associated with overall survival. Transfecting cells with GART-siRNA suppresses proliferation and enhances temozolomide-induced apoptosis in glioma cells) [Liu 2014b]

Enzyme: EC 2.1.2.2: phosphoribosylglycinamide formyltransferase.
Names used in Homo sapiens: GARFT [Sanghani 1997, Shi 1997, McGuire 2009]; GAR TFase [Zhang 2003, Cheng 2005b, DeMartino 2008, Connelly 2013]; glycinamide ribonucleotide transformylase [Cheng 2005b, Manieri 2007, DeMartino 2008, Connelly 2013, Cong 2014]; GART [Manieri 2007, Cong 2014, Liu 2014a, Liu 2014b, Batool 2017]; GARFTase [Deng 2008, Liu 2015, Mitchell-Ryan 2013, Wang 2013, Wang 2015, Deis 2016, Xing 2017]; glycinamide ribonucleotide formyltransferase [Deng 2008, Liu 2015, Mitchell-Ryan 2013, Wang 2015, Deis 2016, Xing 2017, Batool 2017]; phosphoribosylglycinamide formyltransferase [DeMartino 2008]; GAR formyltransferase [McGuire 2009]; glycinamide ribotide formyltransferase [McGuire 2009]; glycinamide ribonucleotide formyl transferase [Liu 2014a]; trifunctional purine biosynthetic protein adenosine-3 [Liu 2014b]; GARTfase [Batool 2017]

References:
[Chen 1992] Chen, P.; Schulze-Gahmen, U.; Stura, E.A.; Inglese, J.; Johnson, D.L.; Marolewski, A.; Benkovic, S.J.; Wilson, I.A. Crystal structure of glycinamide ribonucleotide transformylase from Escherichia coli at 3.0 A resolution (1992), J. Mol. Biol., 227, 283-292.
[Inglese 1990] Inglese, J.; Johnson, D.L.; Shiau, A.; Smith, J.M.; Benkovic, S.J. Subcloning, characterization, and affinity labeling of Escherichia coli glycinamide ribonucleotide transformylase (1990), Biochemistry, 29, 1436-1443.
[Caperelli 1989] Caperelli, C.A. Mammalian glycinamide ribonucleotide transformylase. Kinetic mechanism and associated de novo purine biosynthesis activities (1989), J. Biol. Chem., 264, 5053-5057.
[Warren 1996] Warren, M.S.; Marolewski, A.E.; Benkovic, S.J. A rapid screen of active site mutants in glycinamide ribonucleotide transformylase (1996), Biochemistry, 35, 8855-8862.
[Sanghani 1997] Sanghani, S.P.; Moran, R.G. Tight binding of folate substrates and inhibitors to recombinant mouse glycinamide ribonucleotide formyltransferase (1997), Biochemistry, 36, 10506-10516.
[Caperelli 1997] Caperelli, C.A.; Giroux, E.L. The human glycinamide ribonucleotide transformylase domain: purification, characterization, and kinetic mechanism (1997), Arch. Biochem. Biophys., 341, 98-103.
[Antle 1999] Antle, V.D.; Donat, N.; Hua, M.; Liao, P.L.; Vince, R.; Caperelli, C.A. Substrate specificity of human glycinamide ribonucleotide transformylase (1999), Arch. Biochem. Biophys., 370, 231-235.
[Habeck 1994] Habeck, L.L.; Leitner, T.A.; Shackelford, K.A.; Gossett, L.S.; Schultz, R.M.; Andis, S.L.; Shih, C.; Grindey, G.B.; Mendelsohn, L.G. A novel class of monoglutamated antifolates exhibits tight-binding inhibition of human glycinamide ribonucleotide formyltransferase and potent activity against solid tumors (1994), Cancer Res., 54, 1021-1026.
[Gooljarsingh 2001] Gooljarsingh, L.T.; Ramcharan, J.; Gilroy, S.; Benkovic, S.J. Localization of GAR transformylase in Escherichia coli and mammalian cells (2001), Proc. Natl. Acad. Sci. USA, 98, 6565-6570.
[Zhang 2003] Zhang, Y.; Desharnais, J.; Marsilje, T.H.; Li, C.; Hedrick, M.P.; Gooljarsingh, L.T.; Tavassoli, A.; Benkovic, S.J.; Olson, A.J.; Boger, D.L.; Wilson, I.A. Rational design, synthesis, evaluation, and crystal structure of a potent inhibitor of human GAR Tfase: 10-(trifluoroacetyl)-5,10-dideazaacyclic-5,6,7,8-tetrahydrofolic acid (2003), Biochemistry, 42, 6043-6056.
[Shi 1997] Shi, C.; Chen, V.J.; et.al. LY231514, a pyrrolo[2,3-d]pyrimidine-based antifolate that inhibits multiple folate-requiring enzymes (1997), Cancer Res., 57, 1116-1123.
[Lee 2003] Lee, S.G.; Lutz, S.; Benkovic, S.J. On the structural and functional modularity of glycinamide ribonucleotide formyltransferases (2003), Protein Sci., 12, 2206-2214.
[Cheng 2005b] Cheng, H.; Hwang, I.; Chong, Y.; Tavassoli, A.; Webb, M.E.; Zhang, Y.; Wilson, I.A.; Benkovic, S.J.; Boger, D.L. Synthesis and biological evaluation of N-[4-[5-(2,4-diamino-6-oxo-1,6-dihydropyrimidin-5-yl)-2-(2,2,2-trifluoroacetyl)pentyl]benzoyl]-L-glutamic acid as a potential inhibitor of GAR Tfase and the de novo purine biosynthetic pathway (2005), Bioorg. Med. Chem., 13, 3593-3599.
[Manieri 2007] Manieri, W.; Moore, M.E.; Soellner, M.B.; Tsang, P.; Caperelli, C.A. Human glycinamide ribonucleotide transformylase: active site mutants as mechanistic probes (2007), Biochemistry, 46, 156-163.
[Deng 2008] Deng, Y.; Wang, Y.; Cherian, C.; Hou, Z.; Buck, S.A.; Matherly, L.H.; Gangjee, A. Synthesis and discovery of high affinity folate receptor-specific glycinamide ribonucleotide formyltransferase inhibitors with antitumor activity (2008), J. Med. Chem., 51, 5052-5063.
[DeMartino 2008] DeMartino, J.K.; Hwang, I.; Connelly, S.; Wilson, I.A.; Boger, D.L. Asymmetric synthesis of inhibitors of glycinamide ribonucleotide transformylase (2008), J. Med. Chem., 51, 5441-5448.
[McGuire 2009] McGuire, J.J.; Haile, W.H. Metabolism-blocked antifolates as potential anti-rheumatoid arthritis agents: 4-amino-4-deoxy-5,8,10-trideazapteroyl-D,L-4-methyleneglutamic acid (CH-1504) and its analogs (2009), Biochem. Pharmacol., 77, 1161-1172.
[Deng 2009] Deng, Y.; Zhou, X.; Kugel Desmoulin, S.; Wu, J.; Cherian, C.; Hou, Z.; Matherly, L.H.; Gangjee, A. Synthesis and biological activity of a novel series of 6-substituted thieno[2,3-d]pyrimidine antifolate inhibitors of purine biosynthesis with selectivity for high affinity folate receptors over the reduced folate carrier and proton-coupled folate transpo (2009), J. Med. Chem., 52, 2940-2951.
[Connelly 2013] Connelly, S.; DeMartino, J.K.; Boger, D.L.; Wilson, I.A. Biological and structural evaluation of 10R- and 10S-methylthio-DDACTHF reveals a new role for sulfur in inhibition of glycinamide ribonucleotide transformylase (2013), Biochemistry, 52, 5133-5144.
[Liu 2015] Liu, Y.; Zhang, C.; Zhang, H.; Li, M.; Yuan, J.; Zhang, Y.; Zhou, J.; Guo, H.; Zhao, L.; Du, Y.; Wang, L.; Ren, L. Synthesis and antitumor activity of a novel series of 6-substituted pyrrolo[2,3-d]pyrimidines as potential nonclassical antifolates targeting both thymidylate and purine nucleotide biosynthesis (2015), Eur. J. Med. Chem., 93, 142-155.
[Cong 2014] Cong, X.; Lu, C.; Huang, X.; Yang, D.; Cui, X.; Cai, J.; Lv, L.; He, S.; Zhang, Y.; Ni, R. Increased expression of glycinamide ribonucleotide transformylase is associated with a poor prognosis in hepatocellular carcinoma, and it promotes liver cancer cell proliferation (2014), Hum. Pathol., 45, 1370-1378.
[Mitchell-Ryan 2013] Mitchell-Ryan, S.; Wang, Y.; Raghavan, S.; Ravindra, M.P.; Hales, E.; Orr, S.; Cherian, C.; Hou, Z.; Matherly, L.H.; Gangjee, A. Discovery of 5-substituted pyrrolo[2,3-d]pyrimidine antifolates as dual-acting inhibitors of glycinamide ribonucleotide formyltransferase and 5-aminoimidazole-4-carboxamide ribonucleotide formyltransferase in de novo purine nucleotide biosynthesis: Implications of inhibiting 5-aminoimidazole-4-carboxamide ribonucleotide formyltransferase to AMPK activation and anti-tumor activity (2013), J. Med. Chem., 56, 10016-10032.
[Wang 2013] Wang, Y.; Cherian, C.; Orr, S.; Mitchell-Ryan, S.; Hou, Z.; Raghavan, S.; Matherly, L.H.; Gangjee, A. Tumor-targeting with novel non-benzoyl 6-substituted straight chain pyrrolo[2,3-d]pyrimidine antifolates via cellular uptake by folate receptor alpha and inhibition of de novo purine nucleotide biosynthesis (2013), J. Med. Chem., 56, 8684-8695.
[Wang 2015] Wang, Y.; Mitchell-Ryan, S.; Raghavan, S.; George, C.; Orr, S.; Hou, Z.; Matherly, L.H.; Gangjee, A. Novel 5-substituted pyrrolo[2,3-d]pyrimidines as dual inhibitors of glycinamide ribonucleotide formyltransferase and 5-aminoimidazole-4-carboxamide ribonucleotide formyltransferase and as potential antitumor agents (2015), J. Med. Chem., 58, 1479-1493.
[Liu 2014a] Liu, X.; Ding, Z.; Liu, Y.; Zhang, J.; Liu, F.; Wang, X.; He, X.; Cui, G.; Wang, D. Glycinamide ribonucleotide formyl transferase is frequently overexpressed in glioma and critically regulates the proliferation of glioma cells (2014), Pathol. Res. Pract., 210, 256-263.
[Liu 2014b] Liu, X.; Ding, Z.; Liu, Y.; Zhang, J.; Liu, F.; Wang, X.; He, X.; Cui, G.; Wang, D. Glycinamide ribonucleotide formyl transferase is frequently overexpressed in glioma and critically regulates the proliferation of glioma cells (2014), Pathol. Res. Pract., 210, 256-263 .
[Deis 2016] Deis, S.M.; Doshi, A.; Hou, Z.; Matherly, L.H.; Gangjee, A.; Dann, C.E. Structural and enzymatic analysis of tumor-targeted antifolates that inhibit glycinamide ribonucleotide formyltransferase (2016), Biochemistry, 55, 4574-4582 .
[Xing 2017] Xing, R.; Zhang, H.; Yuan, J.; Zhang, K.; Li, L.; Guo, H.; Zhao, L.; Zhang, C.; Li, S.; Gao, T.; Liu, Y.; Wang, L. Novel 6-substituted benzoyl and non-benzoyl straight chain pyrrolo[2,3-d]pyrimidines as potential antitumor agents with multitargeted inhibition of TS, GARFTase and AICARFTase (2017), Eur. J. Med. Chem., 139, 531-541 .
[Batool 2017] Batool, S.; Nawaz, M.S.; Mushtaq, G.; Parvaiz, F.; Kamal, M.A. In silico analysis of glycinamide ribonucleotide transformylase inhibition by PY873, PY899 and DIA (2017), Saudi J. Biol. Sci., 24, 1155-1161 .